# Big endothelin
KEGG compound C16009

Properties:
* Sequence: Cys Ser Cys Ser Ser Leu Met Asp Lys Glu Cys Val Tyr Phe Cys His Leu Asp Ile Ile Trp Val Asn Thr Pro Glu His Val Val Pro Tyr Gly Leu Gly Ser Pro Arg Ser (Disulfide bridge: 1-15; 3-11)
* Type: Peptide
* Organism: Homo sapiens

Classification:
* Bioactive peptides > Cardiovascular peptides > Endothelin

Cross-references:
* CAS: 122462-75-3
* PubChem: 47205320
* NIKKAJI: J2.802.583A
